APOL2
Organism: Homo sapiens
Identifier: Q9BQE5
Protein name: Apolipoprotein L2

Regulation collected from pathway and interaction resources:
Binding partners, no direction known: ERGIC3 [HINT, HuRI; PMID 36949045]

Intercellular roles and location: ecm, extracellular, intracellular, transmembrane